Reaction: H2O + NADP+ + Formaldehyde <-> H+ + NADPH + Formate (SABIO-RK)

Arthrobacter nicotinovorans: aldehyde dehydrogenase (NADP+) (EC 1.2.1.4), aldh (Q8GAK7). Source: Evidence of a plasmid-encoded oxidative xylose-catabolic pathway in Arthrobacter nicotinovorans pAO1 (PMID 23063486).
  H2O + Formaldehyde + NADP+ => Formate + NADPH + H+; rate law Ordered Bi Bi; recombinant; pH 8.4, 28 °C; Km(Formaldehyde) 0.0042 ± 0.0011 M, concentration(NADP+) 0.0001 M, kcat 0.38 ± 0.03 s^-1, concentration(Formaldehyde) 0.001 to 0.1 M, kcat/Km(Formaldehyde) 90 M^-1 s^-1, concentration(unknown compound) 0.005 mg/ml